Organism: Salmonella typhimurium (strain LT2 / SGSC1412 / ATCC 700720)

Sub-pathway: pyruvate and succinate semialdehyde from 4-hydroxyphenylacetate
Step 1 of 7: 4-hydroxyphenylacetate 3-monooxygenase reductase component, gene hpaC (STM1098), UniProt Q8ZQ51, EC 1.5.1.36
  a reduced flavin + NAD(+) = an oxidized flavin + NADH + 2 H(+) [RHEA:31303]
  Function: Catalyzes the reduction of free flavins (FMN, FAD and riboflavin) by NADH. Subsequently, the reduced flavins diffuse to the large HpaB component or to other electron acceptors such as cytochrome c and Fe(3+) ion (By similarity).
Step 7 of 7: 4-hydroxy-2-oxo-heptane-1,7-dioate aldolase, gene hpcH (STM1106), UniProt Q8ZQ47, EC 4.1.2.52
  4-hydroxy-2-oxoheptanedioate = succinate semialdehyde + pyruvate [RHEA:25788]
  Cofactors: a divalent metal cation
  Function: Catalyzes the reversible retro-aldol cleavage of 4-hydroxy-2-ketoheptane-1,7-dioate (HKHD) to pyruvate and succinic semialdehyde.
  Evidence for the pathway: by sequence model

Pathway: 4-hydroxyphenylacetate degradation (aromatic compound metabolism) in Salmonella typhimurium (strain LT2 / SGSC1412 / ATCC 700720).
